# GNAS
Type: protein
Organism: Homo sapiens
Identifier: P63092
Protein name: Guanine nucleotide-binding protein G(s) subunit alpha isoforms short

Targets:
GNAS up-regulates the quantity of 3',5'-cyclic AMP (small molecule) (indirect). PMID 12145344
GNAS down-regulates Microtubule_polimerization (phenotype) (indirect). PMID 10224115
GNAS up-regulates the activity of ADCY1 by binding. PMID 17652154
GNAS up-regulates the activity of ADCY9 by binding. PMID 29292367
GNAS up-regulates AXIN1 by binding; target in GSK3B/Axin/APC. PMID 16293724
GNAS up-regulates the activity of Adenylate_cyclase (protein family) by binding. PMID 12145344, PMID 17652154
GNAS up-regulates GSK3B/Axin/APC (complex) by binding. PMID 16293724
GNAS up-regulates the activity of HCK by binding. PMID 11007482
GNAS up-regulates PI3K (complex) by binding. PMID 22179044
GNAS up-regulates PIK3R1 by binding. PMID 22179044
GNAS up-regulates the activity of PLCB1 by binding. PMID 8245028
GNAS up-regulates the activity of SRC by binding. PMID 11007482
GNAS up-regulates the activity of Tubulin (protein family) by binding. PMID 10224115